Caption: Related polyketide pigment pathways that synthesize T4HN, AT4HN, and/or YWA1 in W. dermatitidis (A), C. lagenarium (B), A. fumigatus (C), and A. nidulans (D). Early PKSp enzymes for these fungi are designated WdPks1p, PKS1p, Alb1p, and WAp, respectively. The enzymes that convert AT4HN and YWA1 to T4HN are named WdYg1p in W. dermatitidis and Ayg1p in A. fumigatus. Chemical structures for the metabolites depicted are shown in Fig. . Note that A. fumigatus reportedly makes melanin from YWA1 via two pathways, as shown in panel C, and that AT4HN may similarly contribute to melanin production in W. dermatitidis via two pathways, as shown in panel A.
Paper: New Biosynthetic Step in the Melanin Pathway of Wangiella (Exophiala) dermatitidis: Evidence for 2-Acetyl-1,3,6,8-Tetrahydroxynaphthalene as a Novel Precursor . Michael H. Wheeler, et al. Eukaryot Cell. 2008 Oct;7(10):1699-1711. PMC2568069, F2
Pathway figure: Related polyketide pigment pathways that synthesize T4HN, AT4HN, and/or YWA1 in W
